Organism: Saccharomyces cerevisiae S288C
Assembly: Heterodimer

Components:
PHO85 (Cyclin-dependent protein kinase PHO85, UniProt P17157), 1 copy
PCL10 (PHO85 cyclin-10, UniProt P53124), 1 copy

EC: 2.7.11.22
Rhea reactions: RHEA:17989, RHEA:46608, RHEA:46608
Evidence: physical interaction evidence used in manual assertion (ECO:0000353); intact:EBI-1150948

Complex: PCL10-PHO85 kinase complex
Complex Portal accession: CPX-1692

Cyclin-dependent protein kinase that phosphorylates and inactivates GSY2 (P27472), a regulatory enzyme in glycogen synthesis, thus controlling glycogen synthase activities in response to nutrient availability.

Gene Ontology: cyclin-dependent protein serine/threonine kinase activity (GO:0004693); regulation of glycogen biosynthetic process (GO:0005979); cyclin-dependent protein kinase holoenzyme complex (GO:0000307)